EC 1.7.2.4: nitrous-oxide reductase

Reaction catalysed:
- N2 + 2 Fe(III)-[cytochrome c] + H2O = nitrous oxide + 2 Fe(II)-[cytochrome c] + 2 H(+)
Comments:
- The reaction is observed only in the direction of nitrous oxide reduction.
- Contains the mixed-valent dinuclear CuA species at the electron entry site of the enzyme, and the tetranuclear Cu-Z center in the active site.
- In Paracoccus pantotrophus, the electron donor is cytochrome c552.
- Formerly EC 1.7.99.6.
Class: Oxidoreductases (EC 1.-.-.-) > Acting on other nitrogenous compounds as donors (EC 1.7.-.-) > With a cytochrome as acceptor (EC 1.7.2.-)
Rhea reactions: N2 + 2 Fe(III)-[cytochrome c] + H2O = nitrous oxide + 2 Fe(II)-[cytochrome c] + 2 H(+) (RHEA:43108)
Cofactors recorded on its proteins: binuclear copper center (CuA) (14), [4Cu-S] cluster (14), Ca(2+) (12)
Pathways recorded on its proteins:
- Nitrogen metabolism; nitrate reduction (denitrification); dinitrogen from nitrate (12)

Swiss-Prot proteins (14 in 14 organisms):
- Achromobacter cycloclastes: nosZ (P94127)
- Bradyrhizobium diazoefficiens (strain JCM 10833 / BCRC 13528 / IAM 13628 / NBRC 14792 / USDA 110): nosZ (Q89XJ6)
- Brucella melitensis biotype 1 (strain ATCC 23456 / CCUG 17765 / NCTC 10094 / 16M): nosZ (Q8YBC6)
- Brucella suis biovar 1 (strain 1330): nosZ (Q8FX16)
- Cupriavidus necator (strain ATCC 17699 / DSM 428 / KCTC 22496 / NCIMB 10442 / H16 / Stanier 337) (Ralstonia eutropha): nosZ (Q59105)
- Desulfitobacterium nosdiversum: nosZ (P0DXY7)
- Paracoccus denitrificans: nosZ (Q51705)
- Pseudomonas aeruginosa: nosZ (Q01710)
- Pseudomonas aeruginosa (strain ATCC 15692 / DSM 22644 / CIP 104116 / JCM 14847 / LMG 12228 / 1C / PRS 101 / PAO1): nosZ (Q9HYL2)
- Pseudomonas fluorescens: nosZ (Q9F0W4)
- Ralstonia nicotianae (strain ATCC BAA-1114 / GMI1000) (Ralstonia solanacearum): nosZ (Q8XQB8)
- Rhizobium meliloti (strain 1021) (Ensifer meliloti) (Sinorhizobium meliloti): nosZ (Q59746)
- Sporomusa acidovorans (strain ATCC 49682 / DSM 3132 / Mol): nosZ (P0DXY8)
- Stutzerimonas stutzeri (Pseudomonas stutzeri): nosZ (P19573)
